Organism: Salmonella paratyphi A (strain ATCC 9150 / SARB42)

Sub-pathway: CoA from (R)-pantothenate
Step 1 of 5: Pantothenate kinase, gene coaA (SPA3978), UniProt Q5PK80, EC 2.7.1.33
  (R)-pantothenate + ATP = (R)-4'-phosphopantothenate + ADP + H(+) [RHEA:16373]
  Location: Cytoplasm
  Evidence for the pathway: by sequence model
Step 4 of 5: Phosphopantetheine adenylyltransferase, gene coaD (SPA3577), UniProt Q5PC10, EC 2.7.7.3
  (R)-4'-phosphopantetheine + ATP + H(+) = 3'-dephospho-CoA + diphosphate [RHEA:19801]
  Cofactors: Mg(2+)
  Location: Cytoplasm
  Evidence for the pathway: by sequence model
Step 5 of 5: Dephospho-CoA kinase, gene coaE (SPA0144), UniProt Q5PDH9, EC 2.7.1.24
  3'-dephospho-CoA + ATP = ADP + CoA + H(+) [RHEA:18245]
  Location: Cytoplasm
  Function: Catalyzes the phosphorylation of the 3'-hydroxyl group of dephosphocoenzyme A to form coenzyme A.
  Evidence for the pathway: by sequence model

Pathway: coenzyme A biosynthesis (cofactor biosynthesis) in Salmonella paratyphi A (strain ATCC 9150 / SARB42).
